Reaction: 1-hydroxy-2-naphthoate (MNXM1091677) + 2 H(+) (MNXM1) + O2 (MNXM735438) + NADPH (MNXM738702) = CO2 (MNXM13) + NADP(+) (MNXM5) + naphthalene-1,2-diol (MNXM842) + H2O (WATER)
Mass and charge balanced.
Compounds:
- 1-hydroxy-2-naphthoate (MNXM1091677; chebi:15992), C11H7O3, charge -1, SMILES O=C([O-])C1=CC=C2C=CC=CC2=C1O
- H(+) (MNXM1; mnx:PROTON), H, charge 1, SMILES [H+]
- O2 (MNXM735438; chebi:15379), O2, charge 0, SMILES O=O
- NADPH (MNXM738702; chebi:57783), C21H26N7O17P3, charge -4, SMILES NC(=O)C1=CN([C@@H]2O[C@H](COP(=O)([O-])OP(=O)([O-])OC[C@H]3O[C@@H](N4C=NC5=C4N=CN=C5N)[C@H](OP(=O)([O-])[O-])[C@@H]3O)[C@@H](O)[C@H]2O)C=CC1
- CO2 (MNXM13; chebi:16526), CO2, charge 0, SMILES O=C=O
- NADP(+) (MNXM5; chebi:58349), C21H25N7O17P3, charge -3, SMILES NC(=O)C1=CC=C[N+]([C@@H]2O[C@H](COP(=O)([O-])OP(=O)([O-])OC[C@H]3O[C@@H](N4C=NC5=C4N=CN=C5N)[C@H](OP(=O)([O-])[O-])[C@@H]3O)[C@@H](O)[C@H]2O)=C1
- naphthalene-1,2-diol (MNXM842; chebi:17435), C10H8O2, charge 0, SMILES OC1=C(O)C2=CC=CC=C2C=C1
- H2O (WATER; mnx:WATER), H2O, charge 0, SMILES [H]O[H]

The same reaction in each source database:
- KEGG: 1-Hydroxy-2-naphthoate + NADPH + H+ + Oxygen <=> Naphthalene-1,2-diol + NADP+ + H2O + CO2
- Rhea: 1-hydroxy-2-naphthoate + NADPH + O2 + 2 H(+) = naphthalene-1,2-diol + CO2 + NADP(+) + H2O
- ModelSEED: NADPH + O2 + 2 H+ + 1-Hydroxy-2-naphthoate = H2O + NADP + CO2 + 1,2-Naphthalenediol

Names: 1-hydroxy-2-naphthoate,NADPH:oxygen oxidoreductase (2-hydroxylating, decarboxylating); 1-hydroxy-2-naphthoate hydroxylase; 1-hydroxy-2-naphthoate,NAD(P)H:oxygen oxidoreductase (2-hydroxylating, decarboxylating); 1-hydroxy-2-naphthoic acid hydroxylase; R09818
EC numbers: 1.14.13.135 (1-hydroxy-2-naphthoate hydroxylase)
Source identifiers: KEGG R09818, Rhea 31571, ModelSEED rxn16659
MetaNetX MNXR113221
